Relations of Homo sapiens CCDC85A in Comparative Toxicogenomics Database, through Pathway Commons
Pathway Commons computed the links between genes from records about chemicals. Many just mean that two genes share a chemical or a treatment in the cited papers.

CCDC85A has its expression controlled by INS [PMID 28628672]; NOG [PMID 27188386]; PIK3CA [PMID 20453058].
CCDC85A is affected by 1,1,1-Trichloro-2-(o-chlorophenyl)-2-(p-chlorophenyl)ethane [PMID 30822522]; 2-palmitoylglycerol [PMID 37199045]; 3-isobutyl-1-methyl-7H-xanthine [PMID 28628672]; CGP 52608 [PMID 28238834]; DDE [PMID 30822522]; N(alpha)-methyl-L-tryptophan [PMID 31054353]; Resveratrol [PMID 23557933]; S-(1,2-dichlorovinyl)-L-cysteine [PMID 35811015]; aflatoxin B1 [PMID 30157460]; benzo[a]pyrene [PMID 27901495]; benzo[e]pyrene [PMID 30157460]; bisphenol A [PMID 28628672]; bisphenol F [PMID 28628672]; cadmium atom [PMID 35301059]; calcitriol [PMID 21592394]; dexamethasone [PMID 25047013, 28628672]; dorsomorphin [PMID 27188386]; formaldehyde [PMID 23649840]; indometacin [PMID 28628672]; lead(0) [PMID 28903495]; lipopolysaccharide [PMID 35811015]; methapyrilene [PMID 30157460]; nickel atom [PMID 25583101]; phenylmercury acetate [PMID 27188386]; silicon dioxide [PMID 25895662].
CCDC85A is affected by sodium arsenite [PMID 34032870]; testosterone [PMID 21592394]; trichostatin A [PMID 24935251]; valproic acid [PMID 24383497, 25979313].
CCDC85A is in a complex with RORA.